Cell engulfment
Organism: Caenorhabditis elegans. WikiPathways WP2226.
Classified as: apoptotic cell death pathway; phagocytosis pathway

A model of apoptotic cell engulfment. 

Caenorhabditis (from Caeno  and rhabditis = rod like stick shaped) elegans is a free living (non parasitic) transparent roundworm (nematode).

C. elegans was the first organism to have its whole genome sequenced and it neuronal wiring described.

The C. elegans engulfment pathway removes the dying ("corpse") cells by using receptor signals then identifying the dying cells and eventually engulfing them.

The final process involves the recycling of the remaining cell particles of the dead engulfed cells.

Interactions (the order is not curated; it follows the arrows of the diagram):
1. CED-4 -> CED-4 (Released CED-4 proteins translocate to perinuclear membranes and undergo oligomerization, which brings two CED-3 proenzymes to close proximity.; PMID 18061982)
2. EGL-1 -> CED-9 [mitochondria] (In cells that are doomed to die, the death initiator EGL-1 binds to CED-9, causes a major CED-9 conformational change, and triggers the disassociation of CED-4 from CED-9.; PMID 18061982)
3. CED-9 [mitochondria] binds EGL-1:CED-9 complex
4. CED-4 stimulates CED-3
5. CED-3 -| CED-4:CED-9 complex
6. CED-3 => Active CED-3 Protease
7. Active CED-3 Protease -> Unknown
8. Unknown -> CED-7/ABC1
9. CED-1/SREC? -> CED-6
10. CED-6 -> actin polymerization
11. CED-6 -> CED-10/Rac1:CED-5/DOCK180:CED-2/CrkII complex
12. CED-7 -> CED-6
13. (CED-10/Rac1, CED-5/DOCK180, CED-2/CrkII, PSR-1?) -> CED-10/Rac1:CED-5/DOCK180:CED-2/CrkII complex

Genes and proteins (11): ced-4, ced-9, ced-10, ced-5, egl-1, ced-6, ced-1, ced-2, ced-3, ced-7, psr-1

Diagram labels: Cell targetted for death; Nucleus; Integrins?; Engulfing Cell
References:
- Gumienny TL et al. (2001) How the worm removes corpses: the nematode C. elegans as a model system to study engulfment. Cell Death Differ. PMID 11536006
- Conradt B et al. (2005) Programmed cell death. WormBook. PMID 18061982